Autophagy and some of its regulatory pathways Binding of insulin or growth factors to the insulin receptor triggers the PI3K pathway, converting PIP2 into PIP3 that recruits PDK1 and Akt to the plasma membrane
Autophagy regulation in the development and treatment of breast cancer. Yuting Zhou, et al. Acta Biochim Biophys Sin (Shanghai). 2016 Jan;48(1):60-74. PMC4689162, F3

Autophagy and some of its regulatory pathways Binding of insulin or growth factors to the insulin receptor triggers the PI3K pathway, converting PIP2 into PIP3 that recruits PDK1 and Akt to the plasma membrane. Activation of Akt by insulin binding or direct mTORC2 stimulation inactivates TSC1/2 (tuberous sclerosis 1/2) [], resulting in the activation of Rheb and mTORC1. Under starvation or rapamycin application, Ulk1 is phosphorylated by AMP-activated protein kinase and detaches from mTORC1 complex, rendering it inactive and triggers the autophagy pathway. The mTORC1 complex and AMP-activated protein kinase sense the nutrient state of the cell and accordingly maintains homeostasis by controlling levels of amino acids through various pathways, including autophagy. LC3 mediates selective autophagy by recruiting several adapter proteins, including p62, to the autophagosome. The activity of PI3K complex can be manipulated by several pharmacological modulators such as activators like BH3 mimetics and inhibitors such as spautin-1. Other modulators of autophagy are also shown in the figure.

Possible Homo sapiens genes, matched automatically to the figure's text: PDK1, IRS1, TSC2, TSC1, RHEB, ATG12, ATG5
